MNXR132268: subtilisin

Reaction: Benzyloxycarbonyl-Pro-Leu (MNXM167237) + 4-nitroaniline (MNXM2087) = Benzyloxycarbonyl-Pro-Leu-p-nitroanilide (MNXM167238) + H2O (WATER)
Not balanced or not checked.
EC numbers: 3.4.21.62 (subtilisin)

The same reaction in each source database:
- SABIO-RK 13717: H2O + Benzyloxycarbonyl-Pro-Leu-p-nitroanilide = 4-Nitroaniline + Benzyloxycarbonyl-Pro-Leu
